Organism: Salmonella typhimurium (strain LT2 / SGSC1412 / ATCC 700720)

Sub-pathway: D-ribose 5-phosphate from beta-D-ribopyranose
Step 1 of 2: D-ribose pyranase, gene rbsD (STM3881), UniProt Q8ZKW0, EC 5.4.99.62
  beta-D-ribopyranose = beta-D-ribofuranose [RHEA:25432]
  Location: Cytoplasm
  Function: Catalyzes the interconversion of beta-pyran and beta-furan forms of D-ribose.
  Evidence for the pathway: by sequence model

Pathway: D-ribose degradation (carbohydrate metabolism) in Salmonella typhimurium (strain LT2 / SGSC1412 / ATCC 700720).
